MNXR113403: dimethylamine:[Co(I) corrinoid protein] Co-methyltransferase

Reaction: H(+) (MNXM1) + Co(I) corrinoid protein (MNXM5691) + dimethylamine (MNXM796) = methylamine (MNXM255) + Methyl-Co(III) corrinoid protein (MNXM5822)
Mass and charge balanced.
Compounds:
- H(+) (MNXM1; mnx:PROTON), H, charge 1, SMILES [H+]
- Co(I) corrinoid protein (MNXM5691; keggC:C06021), C19CoN4*21, charge 0, SMILES [*]/C1=C2/N=C(/C([*])=C3\N=C(/C([*])=C4\N([Co])C([*])(C([*])([*])C4([*])[*])C4([*])N=C1C([*])([*])C4([*])[*])C([*])([*])C3([*])[*])C([*])([*])C2([*])[*]
- dimethylamine (MNXM796; chebi:58040), C2H8N, charge 1, SMILES C[NH2+]C
- methylamine (MNXM255; chebi:59338), CH6N, charge 1, SMILES [H]C([H])([H])[N+]([H])([H])[H]
- Methyl-Co(III) corrinoid protein (MNXM5822; keggC:C06020), C20H3CoN4*21, charge 1, SMILES [*]/C1=C2/N=C(/C([*])=C3\N=C(/C([*])=C4\N([Co+]C)C([*])(C([*])([*])C4([*])[*])C4([*])N=C1C([*])([*])C4([*])[*])C([*])([*])C3([*])[*])C([*])([*])C2([*])[*]
EC numbers: 2.1.1.249 ([dimethylamine--corrinoid protein] Co-methyltransferase)

The same reaction in each source database:
- KEGG R10015 (dimethylamine:[Co(I) corrinoid protein] Co-methyltransferase): Dimethylamine + Co(I) corrinoid protein <=> Methylamine + Methyl-Co(III) corrinoid protein
- ModelSEED rxn39969 (dimethylamine:[Co(I) corrinoid protein] Co-methyltransferase): H+ + (CH3)2NH + Corrinoid = Methanamine + Methylcorrinoid
